MNXR177324: RXN-8797.c

Reaction: NADP(+) (MNXM5) + 13(1)-Hydroxy-Mg-protoporphyrin IX 13-monomethyl ester (MNXM90591) = NADPH (MNXM738702) + Mg-Protoporphyrin IX 13-monomethyl ester (MNXM741291) + H2O (WATER)
Not balanced or not checked.
EC numbers: 1.14.13.-

The same reaction in each source database:
- ModelSEED rxn25160 (RXN-8797.c): H2O + NADPH + Mg-Protoporphyrin IX 13-monomethyl ester = NADP + 3 H+ + 13(1)-Hydroxy-Mg-protoporphyrin IX 13-monomethyl ester
